CYP2B6 inducer
KEGG drug group DG02891

## Class
  Metabolizing enzyme inducer

## Members
  D00896  Efavirenz (JAN/USP/INN)  <JP/US>
  D11521  Lamivudine, nevirapine and zidovudine
  D10564  Amenamevir (JAN/INN)  <JP>
  Phenobarbital
  D00506  Phenobarbital (JP18/USP/INN)  <JP>
  D00701  Phenobarbital sodium (JAN/USP/INN)  <JP/US>
  D08356  Phenobarbital diethylamine
  Phenytoin
  D00512  Phenytoin (JP18/USP/INN)  <JP/US>
  D02103  Phenytoin sodium (USP); Phenytoin sodium for injection (JP18)  <JP/US>
  Fosphenytoin
  D07993  Fosphenytoin (INN)
  D02096  Fosphenytoin sodium (USP)  <US>
  D07595  Fosphenytoin sodium hydrate (JAN)  <JP>
  D07583  Phenytoin and phenobarbital  <JP>
  D01832  Modafinil (JAN/USP/INN)  <JP/US>
  Methadone
  D08195  Methadone (BAN)
  D02102  Methadone hydrochloride (JAN/USP)  <JP/US>
  Isavuconazonium
  D10644  Isavuconazonium (USAN)
  D10643  Isavuconazonium sulfate (JAN/USAN)  <JP/US>
